Possible Homo sapiens genes, matched automatically to the figure's text: HK2, CCNB1, TALDO1

Caption: JCV T-antigen is downregulated by glucose deprivation in an AMPK-dependent manner. During periods of glucose deprivation, T-antigen inhibits AMPK phosphorylation, which prevents the induction of reactive oxygen species (ROS) and subsequent cytotoxicity. Additionally, T-antigen relieves AMPK-mediated cyclin B1 and cyclin A inhibition, leading to decreased G1 arrest. Glucose deprivation induces both enhanced glycolytic flux to maintain high levels of ATP production as well as enhanced pentose phosphate pathway activation to supply reducing equivalents in the form of reduced nicotinamide adenine dinucleotide phosphate (NADPH) to counteract ROS production produced by glycolysis. T-antigen upregulates transaldolase-1 (TALDO1) expression to shift intermediates from the pentose phosphate pathway towards glycolysis to enhance ATP production and also prevents hexokinase 2 (HK2) upregulation during glucose deprivation. (HK2, hexokinase; G6PDH, glucose 6-phosphate dehydrogenase; 6-PGDH, 6-phoshogluconate dehydrogenase; TKTL, transketolase; PKM2, pyruvate kinase M2; LDH, lactate dehydrogenase; 2-DG, 2-deoxyglucose; 6-AN, 6-aminonicotinamide; OT, oxythiamine).
Paper: JC Virus T-Antigen Regulates Glucose Metabolic Pathways in Brain Tumor Cells. Evan Noch, et al. PLoS One. 2012;7(4):e35054. PMC3322159, Figure 8
Pathway figure: JC Virus T-Antigen Regulates Glucose Metabolic Pathways in Brain Tumor Cells
